MSL1 (Homo sapiens): relations recorded in Comparative Toxicogenomics Database
This database curates links between chemicals and genes. Its gene-to-gene pairs are inferred by rule, often only because both genes are linked to the same chemical, so the cited papers may not show a direct effect.

MSL1 has its expression controlled by NOG [PMID 27188386].
MSL1 has its state changed by ABCB1 [PMID 25728017, 28903495]; ALAD [PMID 16341691, 19515364, 20510440, 28903495, 30025905, 30081045]; ALDH2 [PMID 28212632, 28903495]; BACH1 [PMID 28903495, 36096218]; GCLM [PMID 25728017, 28903495]; GSTT1 [PMID 25728017, 28903495]; HECTD4 [PMID 28212632, 28903495]; MT2A [PMID 22005883, 28903495]; MYL2 [PMID 28212632, 28903495]; OGA; SLC11A2 [PMID 25483413, 28903495]; SLC4A7 [PMID 17687451, 28903495]; STIM1 [PMID 24953315, 28903495]; TRPC1 [PMID 24953315, 28903495]; VDR [PMID 19515364, 20692022, 23433214, 28903495].
MSL1 is affected by Arsenic [PMID 25304211]; FR900359 [PMID 37730182]; Lactic Acid [PMID 30851411]; Resveratrol [PMID 23557933]; acetochlor [PMID 34516295]; antimycin A [PMID 33770205]; aristolochic acid A [PMID 33212167]; bazedoxifene [PMID 19914376]; butanal [PMID 26079696]; caffeine [PMID 35688186]; dorsomorphin [PMID 27188386]; doxorubicin [PMID 29803840]; enzyme inhibitor [PMID 23301498]; lead(0) [PMID 19921347, 28903495]; methyl methanesulfonate [PMID 23649840]; methylmercury chloride [PMID 28001369]; methylparaben [PMID 31745603]; ozone [PMID 35430440]; panobinostat [PMID 26733615, 33770205]; pentanal [PMID 26079696]; phenylmercury acetate [PMID 26272509, 27188386]; sunitinib [PMID 31533062]; trichostatin A [PMID 24935251, 26272509, 27188386, 28542535]; valproic acid [PMID 17963808, 21427059, 23179753, 24383497, 24935251, 25192806 and 5 more]; vorinostat [PMID 27188386].